RAB4B: innate immunity interactions
Curated in InnateDB. Organism: Homo sapiens.

CIITA interacts with RAB4B (physical association; RAB4B dna). chromatin immunoprecipitation assays, lymphocyte, Burkitt lymphoma cell line, PMID 18437201
EPAS1 interacts with RAB4B (physical association). pull down, PMID 17353276
HIF1A interacts with RAB4B (physical association). pull down, PMID 17353276
RAB4B interacts with CREB1 (physical association; RAB4B dna). chromatin immunoprecipitation assays, lymphocyte, Burkitt lymphoma cell line, PMID 17175541
RAB4B interacts with RFX5 (physical association; RFX5 dna, RAB4B dna). chromatin immunoprecipitation assays, lymphocyte, Burkitt lymphoma cell line, PMID 17175541